Reaction: 20-hexacosenal + NADPH = hexacosan-1-ol + NADP(+)
Not balanced or not checked.
Compounds:
- 20-hexacosenal (MNXM35489; metacycM:CPD-7889), C26H50O, charge 0, SMILES CCCCC/C=C/CCCCCCCCCCCCCCCCCCC=O
- NADPH (MNXM738702; chebi:57783), C21H26N7O17P3, charge -4, SMILES NC(=O)C1=CN([C@@H]2O[C@H](COP(=O)([O-])OP(=O)([O-])OC[C@H]3O[C@@H](N4C=NC5=C4N=CN=C5N)[C@H](OP(=O)([O-])[O-])[C@@H]3O)[C@@H](O)[C@H]2O)C=CC1
- hexacosan-1-ol (MNXM56321; chebi:28415), C26H54O, charge 0, SMILES CCCCCCCCCCCCCCCCCCCCCCCCCCO
- NADP(+) (MNXM5; chebi:58349), C21H25N7O17P3, charge -3, SMILES NC(=O)C1=CC=C[N+]([C@@H]2O[C@H](COP(=O)([O-])OP(=O)([O-])OC[C@H]3O[C@@H](N4C=NC5=C4N=CN=C5N)[C@H](OP(=O)([O-])[O-])[C@@H]3O)[C@@H](O)[C@H]2O)=C1

The same reaction in each source database:
- ModelSEED: NADP + 1-Hexacosanol = NADPH + 3 H+ + 20-hexacosenal

Names: alcohol dehydrogenase [NAD(P)+]; ALCOHOL-DEHYDROGENASE-NADP+-RXN.c.metaexp.CPD-7871_CPD-7889_NADP_NADPH; alcohol dehydrogenase [NAD(P)]; alcohol:NAD(P)+ oxidoreductase; aldehyde reductase (NADPH/NADH); retinal reductase; alcohol dehydrogenase [NAD(P)(+)]
EC numbers: 1.1.1.71 (alcohol dehydrogenase [NAD(P)(+)])
Source identifiers: ModelSEED rxn36119
MetaNetX MNXR181448
